OR7C1 (olfactory receptor, family 7, subfamily C, member 1)
Signalling relations curated in SPIKE. Organism: Homo sapiens.

- Member of: Olfactory receptors-F7 (family)